# 11-Carbonyl-2beta,20beta-dihydroxycucurbitadienol
KEGG compound C22437

## Properties
* Formula: C30H48O4
* Exact mass: 472.3553
* Mol weight: 472.70

## Reactions
* 11-Carbonyl-20beta-hydroxycucurbitadienol + [Reduced NADPH---hemoprotein reductase] + Oxygen <=> 11-Carbonyl-2beta,20beta-dihydroxycucurbitadienol + [Oxidized NADPH---hemoprotein reductase] + H2O (R12832, EC 1.14.14.-)
* 11-Carbonyl-2beta,20beta-dihydroxycucurbitadienol <=> Cucurbitacin D (R12835)
* 11-Carbonyl-2beta,20beta-dihydroxycucurbitadienol <=> Cucurbitacin I (R12836)

## Pathways
* Biosynthesis of various alkaloids (map00996)
* Biosynthesis of secondary metabolites (map01110)

## Classification
* Lipids > ST  Sterol lipids > ST01 Sterols > ST0101 Cholesterol and derivatives

## Cross-references
* PubChem: 497619796
